UDP-N-acetyl-alpha-D-glucosamine biosynthesis in Xanthomonas citri pv. citri (strain 306)

Class: Nucleotide-sugar biosynthesis

Sub-pathway: N-acetyl-alpha-D-glucosamine 1-phosphate from alpha-D-glucosamine 6-phosphate (route II)
Step 2 of 2: Bifunctional protein GlmU, gene glmU (XAC3644), UniProt Q8PGH2, EC 2.7.7.23, 2.3.1.157
  alpha-D-glucosamine 1-phosphate + acetyl-CoA = N-acetyl-alpha-D-glucosamine 1-phosphate + CoA + H(+) [RHEA:13725]
  N-acetyl-alpha-D-glucosamine 1-phosphate + UTP + H(+) = UDP-N-acetyl-alpha-D-glucosamine + diphosphate [RHEA:13509]
  Cofactors: Mg(2+)
  Location: Cytoplasm
  Function: Catalyzes the last two sequential reactions in the de novo biosynthetic pathway for UDP-N-acetylglucosamine (UDP-GlcNAc). The C-terminal domain catalyzes the transfer of acetyl group from acetyl coenzyme A to glucosamine-1-phosphate (GlcN-1-P) to produce N-acetylglucosamine-1-phosphate (GlcNAc-1-P), which is converted into UDP-GlcNAc by the transfer of uridine 5-monophosphate (from uridine 5-triphosphate), a reaction catalyzed by the N-terminal domain.
  Evidence for the pathway: by sequence model

Sub-pathway: UDP-N-acetyl-alpha-D-glucosamine from N-acetyl-alpha-D-glucosamine 1-phosphate
Step 1 of 1: Bifunctional protein GlmU, gene glmU (XAC3644), UniProt Q8PGH2, EC 2.7.7.23, 2.3.1.157
  alpha-D-glucosamine 1-phosphate + acetyl-CoA = N-acetyl-alpha-D-glucosamine 1-phosphate + CoA + H(+) [RHEA:13725]
  N-acetyl-alpha-D-glucosamine 1-phosphate + UTP + H(+) = UDP-N-acetyl-alpha-D-glucosamine + diphosphate [RHEA:13509]
  Cofactors: Mg(2+)
  Location: Cytoplasm
  Evidence for the pathway: by sequence model
